carlactone synthase / all-trans-10'-apo-beta-carotenal 13,14-cleaving dioxygenase
KEGG ortholog K17913
Symbol: CCD8
EC: 1.13.11.69, 1.13.11.70

Reactions catalysed:
  9-cis-10'-Apo-beta-carotenal + 2 Oxygen <=> Carlactone + (2E,4E,6E)-7-Hydroxy-4-methylhepta-2,4,6-trienal (R10558)

Pathways:
  Carotenoid biosynthesis (map00906)
  Biosynthesis of secondary metabolites (map01110)

Functional classification:
  Enzymes > 1. Oxidoreductases > 1.13  Acting on single donors with incorporation of molecular oxygen (oxygenases) > 1.13.11  With incorporation of two atoms of oxygen > 1.13.11.69  carlactone synthase
  Enzymes > 1. Oxidoreductases > 1.13  Acting on single donors with incorporation of molecular oxygen (oxygenases) > 1.13.11  With incorporation of two atoms of oxygen > 1.13.11.70  all-trans-10'-apo-beta-carotenal 13,14-cleaving dioxygenase

Genes in model organisms:
  Arabidopsis thaliana (thale cress): CCD8
  Oryza sativa japonica (Japanese rice): CCD8B, CCD8A

References:
  Alder A et al. The path from beta-carotene to carlactone, a strigolactone-like plant hormone. Science 335:1348-51 (2012) doi:10.1126/science.1218094
